MNXR151449: Dihydroneopterin monophosphate dephosphorylase

Reaction: Dihydroneopterin monophosphate (MNXM1107940) + H2O (WATER) = a 7,8-dihydroneopterin (MNXM1371238) + H(+) (MNXM1) + phosphate (MNXM9)
Mass and charge balanced.
Compounds:
- Dihydroneopterin monophosphate (MNXM1107940; biggM:dhpmp), C9H13N5O7P, charge -1, SMILES NC1=NC2=C(N=C(C(O)C(O)COP(=O)([O-])O)CN2)C(=O)N1
- H2O (WATER; mnx:WATER), H2O, charge 0, SMILES [H]O[H]
- a 7,8-dihydroneopterin (MNXM1371238; metacycM:7-8-Dihydroneopterins), C9H13N5O4, charge 0, SMILES NC1=NC2=C(N=C(C(O)C(O)CO)CN2)C(=O)N1
- H(+) (MNXM1; mnx:PROTON), H, charge 1, SMILES [H+]
- phosphate (MNXM9; chebi:43474), HO4P, charge -2, SMILES [H]OP(=O)([O-])[O-]
EC numbers: 3.6.1; 3.6.1.-

The same reaction in each source database:
- BiGG DNMPPA (Dihydroneopterin monophosphate dephosphorylase): Dihydroneopterin + Phosphate = Dihydroneopterin monophosphate + H2O H2O
